Causal activity model. Organism: Homo sapiens.

1. hormone activity, enabled by GCG [direct assay: PMID 32193322]
   input: GCGR [PMID 32193322]
   occurs in: extracellular region [PMID 12662162]
   part of: glucose homeostasis [PMID 2885994]
   directly positively regulates (+) step 2 (GCGR glucagon receptor activity) [direct assay: PMID 32193322]
2. glucagon receptor activity, enabled by GCGR [direct assay: PMID 28514451]
   input: GNAI1 [PMID 32193322]
   occurs in: plasma membrane [PMID 9287038]
   part of: adenylate cyclase-activating G protein-coupled receptor signaling pathway [PMID 28514451]
   directly positively regulates (+) step 3 (GNAI1 G protein activity) [direct assay: PMID 28514451]
3. G protein activity, enabled by GNAI1 [direct assay: PMID 16204467]
   occurs in: cytoplasmic side of plasma membrane [PMID 17635935]
   part of: adenylate cyclase-inhibiting G protein-coupled receptor signaling pathway [PMID 16204467]

Gene products: GCG, GCGR, GNAI1

Model: GCGR-mediated signaling via G-alpha-i (inhibitory), inhibiting adenylate cyclase following activation by glucagon (Human)